XRCC1
Organism: Homo sapiens
Identifier: P18887
Protein name: DNA repair protein XRCC1

Regulation collected from pathway and interaction resources:
1. CSNK2A2 (Casein kinase II subunit alpha') activates XRCC1 [ACSN, HPRD, HPRD-phos, PhosphoSite, SIGNOR, iPTMnet, phosphoELM; PMID 15066279, 18583988, 18971944, 19118383, 20471329, 20507565, 20533398, 21118972, 21576760, 21592330, 15367657, 18452278, 25477519, 28416484]
2. CSNK2A1 (Casein kinase II subunit alpha) activates XRCC1 [ACSN, HINT, HPRD, HPRD-phos, PhosphoNetworks, PhosphoPoint, PhosphoSite, SIGNOR, SPIKE, iPTMnet, phosphoELM; PMID 15066279, 18583988, 18971944, 19118383, 20471329, 20507565, 20533398, 21118972, 21576760, 21592330, 15367657, 35271311, 18452278]
3. LIG3 (DNA ligase 3) activates XRCC1 [BioGRID, HINT, HPRD, IntAct, Lit-BM-17, SPIKE, Wang; PMID 11352725, 8264637, 9136882, 9705932, 11163244, 11909950, 16060670, 17353931, 26496610, 33330937, 33961781, 20227374, 16713569]
4. PARP1 (Poly [ADP-ribose] polymerase 1) activates XRCC1 [HINT, HPRD, IntAct, Lit-BM-17, SPIKE; PMID 14500814, 15044383, 15555565, 18971944, 24778456, 35271311, 9584196, 12897160, 20302655, 20303835, 16713569, 19643912, 9592149]
5. CHEK2 (Serine/threonine-protein kinase Chk2) activates XRCC1 [ACSN, IntAct, PhosphoSite, REACH, SIGNOR, Sparser, iPTMnet; PMID 15459660, 15810020, 17464182, 18566216, 18971944, 19497792, 20471329, 24947324, 31808793]
6. CSNK2A1+CSNK2B complex activates XRCC1 [SPIKE; PMID 11163244, 15066279]
7. E2F1 (Transcription factor E2F1) activates XRCC1 [SPIKE, Wang; PMID 18348985]
8. FOXM1 (Forkhead box protein M1) activates XRCC1 [SPIKE, Wang; PMID 17101782]
9. PRKDC (DNA-dependent protein kinase catalytic subunit) acts on XRCC1 [PhosphoSite, RLIMS-P, dbPTM, iPTMnet; PMID 16397295]
10. STUB1 (E3 ubiquitin-protein ligase CHIP) inhibits XRCC1 [SPIKE; PMID 18313385]
11. Signalling regulators without a cited paper, each activates XRCC1: AURKB, STK17A, TFDP1, TFDP2 [Wang]; BUB1, CDK4, CDK5, CDK7, PLK3, VRK1, WEE1 [PhosphoNetworks, Wang]
12. Signalling regulators without a cited paper, each acts on XRCC1: CDK2 [HPRD, PhosphoSite, iPTMnet, phosphoELM]
13. E2F1 (Transcription factor E2F1) induces transcription of XRCC1 [ExTRI, GEREDB, NTNU.Curated, TFactS, TRRUST, DoRothEA confidence A; PMID 18348985, 19031698]
14. FOXM1 (Forkhead box protein M1) induces transcription of XRCC1 [ExTRI, NTNU.Curated, TFe, DoRothEA confidence A; PMID 17101782, 20068070]
15. PLAG1 (Zinc finger protein PLAG1) induces transcription of XRCC1 [TRRUST, DoRothEA confidence D; PMID 16596326]
16. Small molecules without a cited paper, each acts on XRCC1: 135410875, 148124, 31703, 4033, 5311497, 60750, 9444 [CancerDrugsDB]
17. Phosphorylation at Ser184 by CHEK2 [PhosphoSite]
18. Phosphorylation at Ser210 by CHEK2 [PhosphoSite]
19. Phosphorylation at Ser226 by CDK2 [HPRD, PhosphoSite, phosphoELM]
20. Phosphorylation at Ser229 by CDK2 [HPRD, PhosphoSite, phosphoELM]
21. Phosphorylation at Thr284 by CHEK2 [PhosphoSite, REACH, SIGNOR, Sparser; PMID 18971944, 19497792, 20471329, 24947324, 31808793]
22. Phosphorylation at Ser371 by PRKDC [PhosphoSite, RLIMS-P, dbPTM; PMID 16397295]
23. Phosphorylation at Ser408 by CSNK2A1 [PhosphoNetworks, PhosphoSite]
24. Phosphorylation at Ser409 by CSNK2A1 [PhosphoNetworks, PhosphoSite]
25. Phosphorylation at Ser410 by CSNK2A1 [PhosphoNetworks, PhosphoSite]
26. Phosphorylation at Ser416 by CSNK2A1 [PhosphoSite]
27. Phosphorylation at Ser418 by CSNK2A1 [PhosphoSite]
28. Phosphorylation at Ser421 by CSNK2A1 [PhosphoSite]
29. Phosphorylation at Ser461 by CSNK2A1 [HPRD, KEA, PhosphoSite; PMID 15066279, 18452278]
30. Phosphorylation at Ser475 by CSNK2A1 [HPRD, KEA, PhosphoSite, SIGNOR, phosphoELM; PMID 15066279, 18452278]
31. Phosphorylation at Ser485 by CSNK2A1 [HPRD, KEA, PhosphoNetworks, PhosphoSite, SIGNOR, phosphoELM; PMID 15066279, 18452278, 20471329]; CSNK2A2 [HPRD, PhosphoSite, phosphoELM]
32. Phosphorylation at Thr488 by CSNK2A1 [HPRD, KEA, PhosphoNetworks, PhosphoSite, SIGNOR, phosphoELM; PMID 15066279, 20471329]; CSNK2A2 [HPRD, PhosphoSite, phosphoELM]
33. Phosphorylation at Tyr515 by CSNK2A1 [PhosphoSite]
34. Phosphorylation at Ser518 by CSNK2A1 [HPRD, KEA, PhosphoNetworks, PhosphoSite, SIGNOR, phosphoELM; PMID 15066279, 15367657, 20471329]; CSNK2A2 [HPRD, KEA, PhosphoSite, SIGNOR, phosphoELM; PMID 15367657, 18452278]
35. Phosphorylation at Thr519 by CSNK2A1 [HPRD, KEA, PhosphoNetworks, PhosphoSite, SIGNOR, phosphoELM; PMID 15066279, 18452278, 15367657, 20471329]; CSNK2A2 [HPRD, KEA, PhosphoSite, SIGNOR, phosphoELM; PMID 15066279, 18452278, 15367657]
36. Phosphorylation at Thr523 by CSNK2A1 [HPRD, KEA, PhosphoNetworks, PhosphoSite, SIGNOR, phosphoELM; PMID 15066279, 20471329]; CSNK2A2 [HPRD, KEA, PhosphoSite, SIGNOR, phosphoELM; PMID 15367657, 18452278]
37. Phosphorylation at Ser525 by CSNK2A1 [KEA, PhosphoNetworks, PhosphoSite, phosphoELM; PMID 15066279]
38. Phosphorylation at Ser578 by CSNK2A1 [PhosphoSite]
39. Binding partners, no direction known: APEX1 [HINT, HPRD, Lit-BM-17, SPIKE; PMID 11707423, 19934257, 16713569]; APLF [HINT, HPRD, IntAct, Lit-BM-17, SPIKE; PMID 17353262, 17396150, 23178593, 29059378, 33961781, 26186194, 27067600]; APTX [HINT, HPRD, IntAct, Lit-BM-17, SPIKE; PMID 15044383, 15367657, 15380105, 15555565, 16713569, 16964241, 26496610]; BRCA1 [HPRD, SPIKE; PMID 11352725, 16713569]; FYN [DOMINO, SPIKE; PMID 17474147]; NEIL1 [HINT, HPRD, SPIKE; PMID 15260972, 33961781, 16713569]; OGG1 [HPRD, Lit-BM-17, SPIKE; PMID 12933815, 16713569]; PCNA [HPRD, Lit-BM-17, SPIKE; PMID 15107487, 20227374, 16713569]; TDP1 [BioGRID, HINT, IntAct, SPIKE; PMID 35705029, 19851285, 35271311]

Intercellular roles and location: intracellular